Organism: Homo sapiens
Source: HumanCyc (gene list; steps from MetaCyc)

Reactions in order:
1. a 5,10-methylenetetrahydrofolate + NADP+ <=> a 5,10-methenyltetrahydrofolate + NADPH (EC 1.5.1.5)
   enzyme: methylenetetrahydrofolate dehydrogenase, encoded by MTHFD1
   follows step 10
2. a 5,10-methylenetetrahydrofolate + NAD+ => a 5,10-methenyltetrahydrofolate + NADH (EC 1.5.1.15)
   enzyme: methylenetetrahydrofolate dehydrogenase, encoded by MTHFD2; located in mitochondrion
   follows step 10
3. a (6S)-5-formyltetrahydrofolate + ATP => a 5,10-methenyltetrahydrofolate + ADP + phosphate (EC 6.3.3.2)
   follows step 10
4. 5,10-methenyltetrahydrofolate + H2O <=> H+ + 10-formyl-tetrahydrofolate (EC 3.5.4.9)
   enzyme: methenyltetrahydrofolate cyclohydrolase, gene not recorded (protein bifunctional methylenetetrahydrofolate dehydrogenase/cyclohydrolase mitochondrial precursor)
   enzyme: Methenyltetrahydrofolate cyclohydrolase, encoded by MTHFD2; located in mitochondrion; evidence: PMID 8218174, 2587219. Note: NAD-dependent methylene tetrahydrofolate dehydrogenase-cyclohydrolase; may provide formyltetrahydrofolate for formylmethionyl tRNA synthesis; involved in initiation of mitochondrial protein synthesis. Summary: This gene encodes a nuclear-encoded mitochondrial bifunctional enzyme with methylenetetrahydrofolate dehydrogenase and methenyltetrahydrofolate cyclohydrolase activities. The enzyme functions as a homodimer and is unique in its absolute requirement for magnesium and inorganic phosphate. Formation of the enzyme-magnesium complex allows binding of NAD. [PMID 11125071]
   enzyme: methenyltetrahydrofolate cyclohydrolase, encoded by MTHFD1; evidence: experimental, PMID 1881876. Note: The enzymes 5,10-methylenetetrahydrofolate dehydrogenase (EC 1.5.1.5), 5,10-methenyltetrahydrofolate cyclohydrolase (EC 3.5.4.9) and 10-formyltetrahydrofolate synthetase (EC 6.3.4.3) catalyze three sequential reactions in the interconversion of one-carbon derivatives of tetrahydrofolate, which are substrates for methionine, thymidylate, and de novo purine syntheses. These enzymes exist in nature both as single enzymes and as different enzyme conjugates [PMID 3053686]. Eukaryotic MTHFD enzymes are trifunctional protein, comprising three domains (D/C/S), catalyzing the three activites, namely methylenetetrahydrofolate dehydrogenase (D), methenyltetrahydrofolate cyclohydrolase (C), and formyltetrahydrofolate synthetase (S). The D/C/S enzyme exists in solution as a dimer [PMID 1881876]. A D/C version of the enzyme, consisting of only two of the three domain, still maintains bifunctional activity and exists as a dimer. This 67 kDa enzyme has been purified as well, and its 3-D structure has been resolved at 1.5 Å resolution [PMID 9519408].
   enzyme: Methenyltetrahydrofolate cyclohydrolase, encoded by MTHFD2L
   enzyme: Formyltetrahydrofolate synthetase, encoded by MTHFD1; located in mitochondrion
   follows step 2, 1
5. tetrahydrofolate + formate + ATP <=> ADP + phosphate + 10-formyl-tetrahydrofolate (EC 6.3.4.3)
   enzyme: Formyltetrahydrofolate synthetase, encoded by MTHFD1; located in mitochondrion; evidence: PMID 3528153, 2183217, 3053686, 2786332, 2587219. Note: C1-Tetrahydrofolate synthase (5,10-methylenetetrahydrofolate dehydrogenase-5,10-methenyl-tetrahydrofolate cyclohydrolase-10-formyltetrahydrofolate synthetase); supplies 1-carbon units by interconverting tetrahydrofolate compounds. Summary: This gene encodes a protein that possesses three distinct enzymatic activities, 5,10-methylenetetrahydrofolate dehydrogenase, 5,10-methenyltetrahydrofolate cyclohydrolase and 10-formyltetrahydrofolate synthetase. Each of these activities catalyzes one of three sequential reactions in the interconversion of 1-carbon derivatives of tetrahydrofolate, which are substrates for methionine, thymidylate, and de novo purine syntheses. The trifunctional enzymatic activities are conferred by two major domains, an aminoterminal portion containing the dehydrogenase and cyclohydrolase activities and a larger synthetase domain. [PMID 11125071]
   enzyme: formyltetrahydrofolate synthetase, gene not recorded (protein C1 tetrahydrofolate synthase cytoplasmic C1 THF synthase)
   enzyme: Monofunctional C1-tetrahydrofolate synthase, mitochondrial, encoded by MTHFD1L. Note: Highly similar to C1-tetrahydrofolate synthases; may interconvert tetrahydrofolate compounds to supply one-carbon units; member of the formate-tetrahydrofolate ligase family; contains a tetrahydrofolate dehydrogenase/cyclohydrolase domain [PMID 11125071]
   enzyme: formyltetrahydrofolate synthetase, encoded by MTHFD1; evidence: experimental, PMID 1881876. Note: The enzymes 5,10-methylenetetrahydrofolate dehydrogenase (EC 1.5.1.5), 5,10-methenyltetrahydrofolate cyclohydrolase (EC 3.5.4.9) and 10-formyltetrahydrofolate synthetase (EC 6.3.4.3) catalyze three sequential reactions in the interconversion of one-carbon derivatives of tetrahydrofolate, which are substrates for methionine, thymidylate, and de novo purine syntheses. These enzymes exist in nature both as single enzymes and as different enzyme conjugates [PMID 3053686]. Eukaryotic MTHFD enzymes are trifunctional protein, comprising three domains (D/C/S), catalyzing the three activites, namely methylenetetrahydrofolate dehydrogenase (D), methenyltetrahydrofolate cyclohydrolase (C), and formyltetrahydrofolate synthetase (S). The D/C/S enzyme exists in solution as a dimer [PMID 1881876]. A D/C version of the enzyme, consisting of only two of the three domain, still maintains bifunctional activity and exists as a dimer. This 67 kDa enzyme has been purified as well, and its 3-D structure has been resolved at 1.5 Å resolution [PMID 9519408].
   follows step 6
6. an N10-formyltetrahydrofolate + H2O => a tetrahydrofolate + formate + H+ (EC 3.5.1.10)
   enzyme: 10-formyltetrahydrofolate hydrolase, encoded by ALDH1L1, ALDH1L2
   follows step 4
7. a 5,10-methylenetetrahydrofolate + NADPH + H+ => a 5-methyltetrahydrofolate + NADP+ (EC 1.5.1.53)
   follows step 1
8. L-homocysteine + a 5-methyltetrahydrofolate => L-methionine + a tetrahydrofolate (EC 2.1.1.13)
   enzyme: methionine synthase, encoded by MTR; cofactors: methylcob(III)alamin
9. a 5,10-methylenetetrahydrofolate + ammonium + CO2 + NADH => glycine + a tetrahydrofolate + NAD+ (EC 1.4.1.27)
   enzyme: glycine cleavage complex, encoded by GCSH + AMT + GLDC + DLD
   follows step 10
10. tetrahydrofolate + L-serine <=> glycine + H2O + 5,10-methylenetetrahydrofolate (EC 2.1.2.1)
   enzyme: serine hydroxymethyltransferase, encoded by SHMT2; located in mitochondrion; evidence: experimental, PMID 8999870. Note: Serine hydroxymethyltransferase (SHMT) is a pyridoxal phosphate-dependent enzyme present in both mitochondria and the cytoplasm that generates one-carbon units using the hydroxymethyl group of the amino acid serine as a substrate [PMID 18644786]. These one carbon hydroxymethyl groups are ferried between reactions by folates, which act as cofactors in both bacterial and mammalian cells. They are utilized in the biosynthesis of various cellular components, including glycine, methionine, formylmethionine, thymidylate and purine nucleotides. SHMT plays a key role in regulating DNA synthesis through the supply of folate which is a cofactor for dTMP biosynthesis [PMID 19734144]. The human SHMT consists of two isozymes.
   enzyme: serine hydroxymethyltransferase, cytosolic, encoded by SHMT1; located in cytosol
   follows step 8, 6

Genes (15): MTHFD1, MTHFD2, MTHFD2L, MTHFD1L, ALDH1L1, ALDH1L2, MTR, GCSH, AMT, GLDC, DLD, SHMT2, SHMT1, MTHFR, MTHFS

Pathway name: folate transformations I

Identifier: PWY-2201-1
Pathway class: Folate Transformations
Linked pathways: 5,6,7,8-tetrahydrofolate -> superpathway of tetrahydrofolate biosynthesis and salvage
Evidence in the reference record: computational
